(11Z)-octadec-11-en-1-ol (cpd33999) in ModelSEED biochemistry

formula C18H36O, charge 0, mass 268.482; SMILES CCCCCC/C=C\CCCCCCCCCCO; InChIKey XMLQWXUVTXCDDL-FPLPWBNLSA-N

Synonyms: cis-11-octadecenol; cis-vaccenyl alcohol

MetaCyc CPD-20985

Formed in:
- H2O + acetyl (11Z)-octadec-11-enoate => Acetate + H+ + (11Z)-octadec-11-en-1-ol (rxn42050, EC 3.1.1.6)
- 2 NADPH + 2 H+ + (Z)-11-octadecenoic acyl-CoA <=> 2 NADP + CoA + (11Z)-octadec-11-en-1-ol (rxn42745)
Consumed in:
- Acetyl-CoA + (11Z)-octadec-11-en-1-ol <=> CoA + acetyl (11Z)-octadec-11-enoate (rxn44345)